Levamisole
KEGG drug group DG01026

[Members]
* D08114  Levamisole (INN)
* D00750  Levamisole hydrochloride (USP)

[Comment]
* ATC code: P02CE01
